allyl 2,4,6-tribromophenyl ether
Homo sapiens, Comparative Toxicogenomics Database, MeSH C000610085

Allyl 2,4,6-tribromophenyl ether results in decreased expression of mRNA:
- AR, MSMB, SLC7A8, SRD5A1, SRD5A3 (PMID 25454221)

Allyl 2,4,6-tribromophenyl ether results in increased expression of mRNA:
- KLK3, SLC43A1, SLC43A2, SLC7A5 (PMID 25454221)

Interactions in context:
- allyl 2,4,6-tribromophenyl ether inhibits the reaction [1,2-dibromo-4-(1,2-dibromoethyl)cyclohexane results in increased activity of AR protein] (PMID 29556062)
- allyl 2,4,6-tribromophenyl ether inhibits the reaction [Dihydrotestosterone results in increased expression of AR protein] (PMID 25454221)
- allyl 2,4,6-tribromophenyl ether inhibits the reaction [Dihydrotestosterone results in increased expression of KLK3 mRNA] (PMID 25454221)

Effects on cell and tissue processes:
- allyl 2,4,6-tribromophenyl ether results in increased positive regulation of protein import into nucleus, in HeLa Cells (PMID 29556062)
- [allyl 2,4,6-tribromophenyl ether results in increased positive regulation of protein import into nucleus] which affects the localization of AR protein, in HeLa Cells (PMID 29556062)
